CCNH (cyclin H)
Signalling relations curated in SPIKE. Organism: Homo sapiens.

- Member of: CAK (complex)
- Downstream: CCNH activates (+) CDK7 by phosphorylation [Nouspikel 2009, PMID 19153657]
- Interacts with: RADIL (IP) [PMID 17353931]; TTR (Y2H) [PMID 16169070]; MNAT1 (Y2H) [PMID 17145710, 17353931]; TM4SF1 (Y2H) [PMID 16169070]; SNRNP40 (Y2H) [PMID 16169070]; SNAPIN (Y2H) [PMID 16169070]; MCM7 (IP) [PMID 16189514]; MTA1 (IP) [PMID 16189514]; RGS2 (Y2H) [PMID 16169070]; ERCC3 (IP) [PMID 16189514]; PSMA1 (IP) [PMID 16189514, 16713569]; BEND5 (Y2H) [PMID 16169070]; ZNRD2 (IP) [PMID 16189514]; AR [PMID 10734072]